Pathway: polypeptide chain elongation
Organism: Buchnera aphidicola subsp. Myzus persicae (Myzus persicae primary endosymbiont)

Class: Protein biosynthesis

Member: Elongation factor P, gene efp, UniProt O51834
  Location: Cytoplasm
  Function: Involved in peptide bond synthesis. Alleviates ribosome stalling that occurs when 3 or more consecutive Pro residues or the sequence PPG is present in a protein, possibly by augmenting the peptidyl transferase activity of the ribosome. Modification of Lys-34 is required for alleviation.
  Evidence for the pathway: by sequence model
